Text mining of the figure suggests these Homo sapiens genes: NOSTRIN, NOSIP, CAV1, PLCG1

Caption: Modulators of endothelial nitric oxide synthase (eNOS) activity. eNOS activation requires the interplay of a variety of cell surface receptors and channels, scaffolding proteins, cytoskeletal elements, signaling molecules, and protein modifications. Shown are the elements, relationships and signaling that are proposed to be involved in eNOS activation/inactivation in Schlemm’s canal endothelia. Hsp90 promotes the affinity of eNOS for CaM, and it is necessary for Akt to interact with eNOS. eNOS is negatively regulated by interaction with Cav1. NO further negatively regulates Hsp90 and subsequently eNOS activity via S-nitrosylation. Estrogen exhibits rapid, nongenomic activation of the PI(3)K/Akt/eNOS pathway, possibly via ERα. VEGF stimulates phosphorylation of PLCɣ1, increasing levels of IP3 and subsequently mobilizing intracellular calcium necessary for CaM-induced eNOS activation and for the opening of calcium Ca2+ channels. NOSTRIN and NOSIP regulate eNOS internalization and trafficking and both inhibit eNOS function. Other biochemical signals that can activate eNOS are mostly mediated through GPCRs. Downstream of GPCR activation, other proteins potentially involved in the regulation of eNOS activity include PKA, PKC, MAPK, and AMP-activated protein kinases. GPCR: G-protein coupled receptor. NO: nitric oxide, Akt/PKB: v-akt murine thymoma viral oncogene homolog; TK: thymidine kinase; MAPK: mitogen-activated protein kinase; AMP-activ PK: AMP activated protein kinase; PKA: protein kinase A; PKC: protein kinase C; HSP90: heat-shock protein 90; CaM: calmodulin; Ca2+: calcium, E2: estrogen, ER: estrogen receptor, VEGF: vascular endothelial growth factor, PLC: phospholipase C, GTP: guanosine triphosphate; IP3: Inositol trisphosphate; NOSIP: eNOS interacting protein; NOSTRIN: eNOS trafficking inducer protein; F-actin: filamentous actin.
Paper: The vital role for nitric oxide in intraocular pressure homeostasis. Ester Reina-Torres, et al. Prog Retin Eye Res. ;83:100922-100922. PMC8160027, F2
Pathway figure: Vital role for nitric oxide in intraocular pressure homeostasis
